Sphk1 (Sphingosine kinase 1, Q8CI15), Mus musculus

Lipid metabolism enzyme curated in SwissLipids (SLP:000000114). Curated reactions: 2.

- sphinganine + ATP => ADP + sphinganine 1-phosphate + H+ [RHEA:15466]
- ATP + sphing-4-enine => ADP + H+ + sphing-4-enine 1-phosphate [RHEA:35848]